An enzyme

## Reaction
- a 2'-deoxyribonucleoside 3'-phosphate + H2O = a 2'-deoxyribonucleoside + phosphate

## Reactions in KEGG
- Deoxynucleoside 3'-phosphate + H2O <=> Deoxynucleoside + Orthophosphate (R02751)

## Substrates
- 2'-deoxyribonucleoside 3'-phosphate; H2O

## Products
- 2'-deoxyribonucleoside; phosphate

The enzyme described above: deoxynucleotide 3'-phosphatase
EC 3.1.3.34
Class: Hydrolases > Acting on ester bonds > Phosphoric-monoester hydrolases
Systematic name: 2'-deoxyribonucleotide 3'-phosphohydrolase
Also called: 3'-deoxynucleotidase; 3'-deoxyribonucleotidase

## Comment
- Also catalyses the selective removal of 3'-phosphate groups from DNA and oligodeoxyribonucleotides. Induced in Escherichia coli by T-even phages.

## Orthologs
- Straboviridae polynucleotide kinase (pseT, K26036)

## History
- EC 3.1.3.34 created 1972

## References
- Becker A and Hurwitz J. The enzymatic cleavage of phosphate termini from polynucleotides. J Biol Chem 242:936-50 (1967) PMID:4289819
